Compound: Salvarsan
KEGG compound C11744
Also called: Arsphenamine

[Properties]
- Formula: C12H12As2N2O2. 2HCl
- Exact mass: 437.8864
- Mol weight: 439.00

[Cross-references]
- CAS: 139-93-5
- PubChem: 13909
- ChEBI: 9016
- J-GLOBAL: J518.677C
